Enzyme class EC 1.12.99.-: Oxidoreductases > Acting on hydrogen as donors > With other acceptors

Members:

- EC 1.12.99.1: Transferred entry: 1.12.98.1 (coenzyme F420 hydrogenase)
- EC 1.12.99.2: Deleted entry
- EC 1.12.99.3: Transferred entry: 1.12.5.1 (hydrogen:quinone oxidoreductase)
- EC 1.12.99.4: Transferred entry: 1.12.98.2 (5,10-methenyltetrahydromethanopterin hydrogenase)
- EC 1.12.99.5: Transferred entry: 1.13.11.47 (3-hydroxy-4-oxoquinoline 2,4-dioxygenase)
- EC 1.12.99.6: hydrogenase (acceptor). H2 + A = AH2
